RHEA:16645: palmitoyl-CoA hydrolase

Enzyme classification: EC 3.1.2.2, palmitoyl-CoA hydrolase
Equation: hexadecanoyl-CoA + H2O = hexadecanoate + CoA + H(+)
Left side:
- hexadecanoyl-CoA [palmitoyl-CoA(4−)]: CHEBI:57379; formula C37H62N7O17P3S, charge -4; SMILES CCCCCCCCCCCCCCCC(=O)SCCNC(=O)CCNC(=O)[C@H](O)C(C)(C)COP(=O)([O-])OP(=O)([O-])OC[C@H]1O[C@@H](n2cnc3c(N)ncnc32)[C@H](O)[C@@H]1OP(=O)([O-])[O-]
- H2O [water]: CHEBI:15377; formula H2O, charge 0; SMILES O
Right side:
- hexadecanoate: CHEBI:7896; formula C16H31O2, charge -1; SMILES CCCCCCCCCCCCCCCC(=O)[O-]
- CoA [coenzyme A(4−)]: CHEBI:57287; formula C21H32N7O16P3S, charge -4; SMILES CC(C)(COP(=O)([O-])OP(=O)([O-])OC[C@H]1O[C@@H](n2cnc3c(N)ncnc32)[C@H](O)[C@@H]1OP(=O)([O-])[O-])[C@@H](O)C(=O)NCCC(=O)NCCS
- H(+) [hydron]: CHEBI:15378; formula H, charge 1; SMILES [H+]
Reaction SMILES (left to right): CCCCCCCCCCCCCCCC(=O)SCCNC(=O)CCNC(=O)[C@H](O)C(C)(C)COP(=O)([O-])OP(=O)([O-])OC[C@H]1O[C@@H](N2C=NC3=C2N=CN=C3N)[C@H](O)[C@@H]1OP(=O)([O-])[O-].[H]O[H]>>CCCCCCCCCCCCCCCC(=O)[O-].CC(C)(COP(=O)([O-])OP(=O)([O-])OC[C@H]1O[C@@H](N2C=NC3=C2N=CN=C3N)[C@H](O)[C@@H]1OP(=O)([O-])[O-])[C@@H](O)C(=O)NCCC(=O)NCCS.[H+]
Status: approved, chemically balanced.
Gene Ontology function: GO:0052816 long-chain fatty acyl-CoA hydrolase activity
Cross-references: MetaCyc PALMITOYL-COA-HYDROLASE-RXN; Reactome R-HSA-5690046.3; KEGG R01274
Specific form of: a long-chain fatty acyl-CoA + H2O = a long-chain fatty acid + CoA + H(+) (RHEA:67680)

Enzymes curated in Swiss-Prot (75 proteins, 18 organisms):
- Arabidopsis thaliana (Mouse-ear cress): ACH2, Acyl-CoA hydrolase 2 (F4HU51; physiological direction left-to-right; experimental; PMID:14660652)
- Bos taurus (Bovine): THEM4, Acyl-coenzyme A thioesterase THEM4 (A1A4L1; physiological direction left-to-right; by similarity); MBLAC2, Acyl-coenzyme A thioesterase MBLAC2 (A5PJT0; by similarity); PPT1, Palmitoyl-protein thioesterase 1 (P45478; physiological direction left-to-right; experimental; PMID:7916016); PPT2, Lysosomal thioesterase PPT2 (Q1JQA0; by similarity); ACOT9, Acyl-coenzyme A thioesterase 9, mitochondrial (Q3SWX2; physiological direction left-to-right; by similarity); ACAA2, 3-ketoacyl-CoA thiolase, mitochondrial (Q3T0R7; physiological direction left-to-right; by similarity)
- Escherichia coli (strain K12): tesA, Thioesterase 1/protease 1/lysophospholipase L1 (P0ADA1; physiological direction left-to-right; experimental; PMID:4554913, PMID:9070299); yigI, Medium/long-chain acyl-CoA thioesterase YigI (P0ADP2; experimental; PMID:35876515); tesB, Acyl-CoA thioesterase 2 (P0AGG2; physiological direction left-to-right; experimental; PMID:18702504); fadM, Long-chain acyl-CoA thioesterase FadM (P77712; physiological direction left-to-right; experimental; PMID:18576672)
- Homo sapiens (Human): ACOT7, Cytosolic acyl coenzyme A thioester hydrolase (O00154; physiological direction left-to-right; experimental; PMID:10578051); ACOT8, Acyl-coenzyme A thioesterase 8 (O14734; physiological direction left-to-right; experimental; PMID:9153233, PMID:9299485); PLA2G6, 85/88 kDa calcium-independent phospholipase A2 (O60733; physiological direction left-to-right; experimental; PMID:20886109); ACAA2, 3-ketoacyl-CoA thiolase, mitochondrial (P42765; physiological direction left-to-right; by similarity); ACOT2, Acyl-coenzyme A thioesterase 2, mitochondrial (P49753; physiological direction left-to-right; experimental; PMID:10944470, PMID:16940157); PPT1, Palmitoyl-protein thioesterase 1 (P50897; physiological direction left-to-right; experimental; PMID:12855696); BAAT, Bile acid-CoA:amino acid N-acyltransferase (Q14032; physiological direction left-to-right; experimental; PMID:12810727); THEM4, Acyl-coenzyme A thioesterase THEM4 (Q5T1C6; physiological direction left-to-right; experimental; PMID:19453107, PMID:22871024); MBLAC2, Acyl-coenzyme A thioesterase MBLAC2 (Q68D91; experimental; PMID:33219126); ACOT1, Acyl-coenzyme A thioesterase 1 (Q86TX2; physiological direction left-to-right; experimental; PMID:16940157); THEM5, Acyl-coenzyme A thioesterase THEM5 (Q8N1Q8; physiological direction left-to-right; experimental; PMID:22586271); ACOT4, Peroxisomal succinyl-coenzyme A thioesterase (Q8N9L9; physiological direction left-to-right; experimental; PMID:16940157); ACOT11, Acyl-coenzyme A thioesterase 11 (Q8WXI4; physiological direction left-to-right; experimental; PMID:22897136); ACOT13, Acyl-coenzyme A thioesterase 13 (Q9NPJ3; physiological direction left-to-right; experimental; PMID:19170545); OLAH, S-acyl fatty acid synthase thioesterase, medium chain (Q9NV23; physiological direction left-to-right; by similarity); PPT2, Lysosomal thioesterase PPT2 (Q9UMR5; physiological direction left-to-right; experimental; PMID:10417332, PMID:12855696, PMID:9341199); ACOT9, Acyl-coenzyme A thioesterase 9, mitochondrial (Q9Y305; physiological direction left-to-right; by similarity)
- Mus musculus (Mouse): Ppt2, Lysosomal thioesterase PPT2 (O35448; by similarity); Acot1, Acyl-coenzyme A thioesterase 1 (O55137; physiological direction left-to-right; experimental; PMID:11694534); Ppt1, Palmitoyl-protein thioesterase 1 (O88531; physiological direction left-to-right; by similarity); Acot8, Acyl-coenzyme A thioesterase 8 (P58137; physiological direction left-to-right; experimental; PMID:11673457); Pla2g6, 85/88 kDa calcium-independent phospholipase A2 (P97819; physiological direction left-to-right; experimental; PMID:18937505); Them4, Acyl-coenzyme A thioesterase THEM4 (Q3UUI3; physiological direction left-to-right; by similarity); Acot5, Acyl-coenzyme A thioesterase 5 (Q6Q2Z6; physiological direction left-to-right; experimental; PMID:15007068, PMID:16940157); Mblac2, Acyl-coenzyme A thioesterase MBLAC2 (Q8BL86; by similarity); Acaa2, 3-ketoacyl-CoA thiolase, mitochondrial (Q8BWT1; physiological direction left-to-right; by similarity); Olah, S-acyl fatty acid synthase thioesterase, medium chain (Q8R197; physiological direction left-to-right; by similarity); Acot11, Acyl-coenzyme A thioesterase 11 (Q8VHQ9; physiological direction left-to-right; by similarity); Acot7, Cytosolic acyl coenzyme A thioester hydrolase (Q91V12; physiological direction left-to-right; experimental; PMID:15288813); Baat, Bile acid-CoA:amino acid N-acyltransferase (Q91X34; physiological direction left-to-right; by similarity); Them5, Acyl-coenzyme A thioesterase THEM5 (Q9CQJ0; physiological direction left-to-right; by similarity); Acot13, Acyl-coenzyme A thioesterase 13 (Q9CQR4; physiological direction left-to-right; experimental; PMID:19405909); Acot3, Acyl-coenzyme A thioesterase 3 (Q9QYR7; physiological direction left-to-right; experimental; PMID:15007068); Acot2, Acyl-coenzyme A thioesterase 2, mitochondrial (Q9QYR9; physiological direction left-to-right; experimental; PMID:25114170); Acot9, Acyl-coenzyme A thioesterase 9, mitochondrial (Q9R0X4; physiological direction left-to-right; experimental; PMID:23864032)
- Mycobacterium tuberculosis (strain ATCC 25618 / H37Rv): cut6, Carboxylesterase/lipase Culp6 (O53581; physiological direction left-to-right; experimental; PMID:19169353); fcoT, (2E)-enoyl-[ACP] glycyltransferase (P9WM67; experimental; PMID:17524985); tesA, Thioesterase TesA (P9WQD5; experimental; PMID:30292819, PMID:31388991)
- Pseudomonas putida (strain ATCC 47054 / DSM 6125 / CFBP 8728 / NCIMB 11950 / KT2440): estP, Esterase EstP (Q88QS0; experimental; PMID:20931591)
- Rattus norvegicus (Rat): Acot2, Acyl-coenzyme A thioesterase 2, mitochondrial (O55171; physiological direction left-to-right; experimental; PMID:7744868); Ppt2, Lysosomal thioesterase PPT2 (O70489; by similarity); Acot1, Acyl-coenzyme A thioesterase 1 (O88267; physiological direction left-to-right; experimental; PMID:7906114); Olah, S-acyl fatty acid synthase thioesterase, medium chain (P08635; physiological direction left-to-right; experimental; PMID:8446599); Acaa2, 3-ketoacyl-CoA thiolase, mitochondrial (P13437; physiological direction left-to-right; experimental; PMID:16476568); Ppt1, Palmitoyl-protein thioesterase 1 (P45479; physiological direction left-to-right; by similarity); Palmitoyl-CoA hydrolase (P80250); Pla2g6, 85/88 kDa calcium-independent phospholipase A2 (P97570; physiological direction left-to-right; experimental; PMID:18937505); Them4, Acyl-coenzyme A thioesterase THEM4 (Q566R0; physiological direction left-to-right; by similarity); Baat, Bile acid-CoA:amino acid N-acyltransferase (Q63276; physiological direction left-to-right; by similarity); Acot7, Cytosolic acyl coenzyme A thioester hydrolase (Q64559; physiological direction left-to-right; experimental; PMID:7906114); Acot8, Acyl-coenzyme A thioesterase 8 (Q8VHK0; physiological direction left-to-right; by similarity)
- Saccharomyces cerevisiae (strain ATCC 204508 / S288c) (Baker's yeast): TES1, Peroxisomal acyl-coenzyme A thioester hydrolase 1 (P41903; experimental; PMID:10092594)
- Streptomyces rimosus: Lipase (Q93MW7; experimental; PMID:20931591)
- Cricetulus griseus (Chinese hamster) (Cricetulus barabensis griseus): PLA2G6, 85/88 kDa calcium-independent phospholipase A2 (A0A3L7I2I8; physiological direction left-to-right; by similarity)
- Drosophila melanogaster (Fruit fly): Ppt2, Lysosomal thioesterase PPT2 homolog (Q9VKH6; by similarity)
- Escherichia coli O157:H7: tesB, Acyl-CoA thioesterase 2 (P0AGG3; physiological direction left-to-right; by similarity)
- Escherichia coli O6:H1 (strain CFT073 / ATCC 700928 / UPEC): tesA, Thioesterase 1/protease 1/lysophospholipase L1 (P0ADA2; physiological direction left-to-right; by similarity)
- Gallus gallus (Chicken): MBLAC2, Acyl-coenzyme A thioesterase MBLAC2 (Q5F336; by similarity)
- Macaca fascicularis (Crab-eating macaque) (Cynomolgus monkey): PPT1, Palmitoyl-protein thioesterase 1 (Q8HXW6; physiological direction left-to-right; by similarity)
- Pongo abelii (Sumatran orangutan) (Pongo pygmaeus abelii): ACOT13, Acyl-coenzyme A thioesterase 13 (Q5R833; physiological direction left-to-right; by similarity); ACAA2, 3-ketoacyl-CoA thiolase, mitochondrial (Q5RES5; physiological direction left-to-right; by similarity)
- Xenopus laevis (African clawed frog): them4, Acyl-coenzyme A thioesterase THEM4 (Q6GLK2; physiological direction left-to-right; by similarity); ppt2-b, Lysosomal thioesterase PPT2-B (Q6GNY7; by similarity); ppt2-a, Lysosomal thioesterase PPT2-A (Q6PCJ9; by similarity)

Literature: PMID:22897136, PMID:16940157, PMID:18576672, PMID:4554913, PMID:30292819, PMID:19169353, PMID:22586271, PMID:11673457, PMID:9070299, PMID:6112225, PMID:12810727, PMID:9163348, PMID:7906114, PMID:19453107, PMID:8446599, PMID:17524985
